Exploring the Biological Activity and Mechanism of Xenoestrogens and Phytoestrogens in Cancers: Emerging Methods and Concepts
Exploring the Biological Activity and Mechanism of Xenoestrogens and Phytoestrogens in Cancers: Emerging Methods and Concepts. Xiaoqiang Wang, et al. Int J Mol Sci. 2021 Aug;22(16):8798. PMC8395949, F2

Xenoestrogens and phytoestrogens modulate multiple estrogen-mediated signaling pathways to shape the hallmarks of cancer. (A) Activation of estrogen receptor signaling. There are two types of ERs: intracellular ERα and ERβ and membrane-associated mERs and GPER []. ERs are activated in four manners: (1) the classical genomic pathway where estrogens are bound to ERs that will activate the transcription of target genes, (2) the non-classical genomic pathway involving ERs interactions with other transcription factors (TFs) such as activator protein 1 (AP-1), including c-Fos, c-Jun, c-myc, (3) the E2-independent pathway which activates ERs through phosphorylation induced by growth factors (EGFR/IGFR/Her2/3) signaling cascades [], and (4) the non-genomic pathway involving membrane-associated ERs such as mERs and GPER. (B) Co-activation of AhR/PPARγ/ERRγ/ROS pathways. Xenoestrogens/phytoestrogens activate AhR signaling pathways and cross-talk with ER pathways: (1) AhR competes with ERs for promoter binding, leading to inhibition of ER signaling, (2) activation of AhR signaling regulates E2 production by controlling the gene expression of CYP19, also known as aromatase, and (3) activation of AhR signaling ubiquitinates ERs for degradation via the proteasome, leading to inhibition of ER signaling. Xenoestrogens/phytoestrogens activate peroxisome proliferator-activated receptors (PPARs) and estrogen-related receptor gamma (ERRγ). Xenoestrogens/phytoestrogens could also induce oxidative stress-mediated signaling by generating reactive oxygen species (ROS). (C) Shaping the hallmarks of cancer. These features are linked to cell cycle and checkpoint disruption (), cell apoptosis and death reprogramming (), growth suppressor evading (), genome instability and mutation (), tumor inflammation-promoting (), immune response destruction (), redox homeostasis interrupting, and metabolic rewiring ().
